SPTBN4-mediated intercalated disc targeting of CAMK2D and ANK3 involved in regulation of membrane depolarization of SCN5A during cardiac muscle cell action potential
GO-CAM causal activity model. Organism: Homo sapiens.
ask to PAGfor protein targeting versus protein localization to intercalated disc check again cDNA species of gene

Activities in causal order:
1. cytoskeletal adaptor activity, enabled by SPTBN4 [sequence similarity: GO_REF:GO_REF:0000024]
   input: CAMK2D [GO_REF:0000024]; ANK3 [GO_REF:0000024]
   occurs in: intercalated disc [GO_REF:GO_REF:0000024]
   part of: protein localization to cell-cell junction (part of membrane depolarization during cardiac muscle cell action potential) [GO_REF:GO_REF:0000024]
   directly positively regulates (+) step 3 (CAMK2D protein serine kinase activity) [sequence similarity: GO_REF:GO_REF:0000024]; step 2 (ANK3 cytoskeletal protein-membrane anchor activity) [sequence similarity: GO_REF:GO_REF:0000024]

2. cytoskeletal protein-membrane anchor activity, enabled by ANK3 [sequence similarity: GO_REF:0000024]
   input: SCN5A [PMID 15579534]
   occurs in: intercalated disc [GO_REF:0000024]
   part of: protein localization to cell-cell junction (part of membrane depolarization during cardiac muscle cell action potential) [GO_REF:0000024]
   directly positively regulates (+) step 4 (SCN5A voltage-gated sodium channel activity) [direct assay: GO_REF:0000024]

3. protein serine kinase activity, enabled by CAMK2D [sequence similarity: GO_REF:GO_REF:0000024]
   input: SCN5A [GO_REF:0000024]
   occurs in: intercalated disc [GO_REF:GO_REF:0000024]
   part of: membrane depolarization during cardiac muscle cell action potential [GO_REF:0000024]
   directly positively regulates (+) step 4 (SCN5A voltage-gated sodium channel activity) [sequence similarity: GO_REF:GO_REF:0000024]

4. voltage-gated sodium channel activity, enabled by SCN5A [direct assay: PMID 1309946]
   occurs in: intercalated disc [GO_REF:0000024]
   part of: membrane depolarization during cardiac muscle cell action potential [GO_REF:0000024]

Gene products: ANK3, CAMK2D, SCN5A, SPTBN4